Bacillus subtilis Produces Amino Acids to Stimulate Protein Synthesis in Ruminal Tissue Explants via the Phosphatidylinositol-4,5-Bisphosphate 3-Kinase Catalytic Subunit Beta–Serine/Threonine Kinase–Mammalian Target of Rapamycin Complex 1 Pathway
Bacillus subtilis Produces Amino Acids to Stimulate Protein Synthesis in Ruminal Tissue Explants via the Phosphatidylinositol-4,5-Bisphosphate 3-Kinase Catalytic Subunit Beta–Serine/Threonine Kinase–Mammalian Target of Rapamycin Complex 1 Pathway. Qiuju Wang, et al. Front Vet Sci. 2022;9:852321. PMC9272757, F2

The protective mechanism of Bacillus subtilis can promote protein synthesis in rumen explants by the PIK3CB-AKT-mTORC1 pathway. In the rumen of Holstein cows, Bacillus subtilis IIIVE-4 was able to secrete nutrients (methionine, leucine, etc.) to enhance protein synthesis by acting on the PIK3CB-AKT-mTORC1 signaling pathway and increasing the expression levels of 4EBP1 and P70S6K proteins.

Possible Homo sapiens genes, matched automatically to the figure's text: EIF4E, MLST8, MTOR, DEPTOR, PDCD4
